Disease: Henoch-Schonlein purpura nephritis
KEGG disease H01767
Category: Immune system disease; Urinary system disease

Henoch-Schonlein purpura nephritis (HSPN) is a rare kidney disease leading to chronic kidney disease in a non-negligible percentage of patients. Generally, the prognosis of Henoch-Schonlein purpura in children is favorable, but there are severe complications, one of which is renal involvement. HSPN is mainly characterized by acute episodes of glomerular inflammation with endocapillary and mesangial proliferation, fibrin deposits, and epithelial crescents that can heal spontaneously or lead to chronic lesions. HSPN and IgA nephropathy are currently considered related diseases resulting from glomerular deposition of aberrantly glycosylated IgA1. Although both nephritides present with similar histological findings and IgA abnormalities, they display pathophysiological differences with important therapeutic implications. Although there have been few evidence-based treatment strategies for HSPN, several studies have suggested that immunosuppressive drugs and multiple drug combination therapy were effective in ameliorating proteinuria and histological severity.

[Classification]
- Human diseases in ICD-11 classification > 04 Diseases of the immune system > Nonorgan specific systemic autoimmune disorders > 4A44  Vasculitis
- Human diseases in ICD-11 classification > 21 Symptoms, signs or clinical findings, not elsewhere classified > Symptoms, signs or clinical findings of the genitourinary system > Clinical findings in specimens from the urinary system > MF8Y  Other specified clinical findings in specimens from the urinary system

[Cross-references]
- ICD-11: 4A44.92 MF8Y

[References]
- Davin JC. Henoch-Schonlein purpura nephritis: pathophysiology, treatment, and future strategy. Clin J Am Soc Nephrol 6:679-89 (2011) doi:10.2215/CJN.06710810
- Chen JY and Mao JH. Henoch-Schonlein purpura nephritis in children: incidence, pathogenesis and management. World J Pediatr 11:29-34 (2015) doi:10.1007/s12519-014-0534-5
- Davin JC and Coppo R. Henoch-Schonlein purpura nephritis in children. Nat Rev Nephrol 10:563-73 (2014) doi:10.1038/nrneph.2014.126
